Vitamin E metabolism in Homo sapiens
Subsystem of Human-GEM, a genome-scale metabolic model of Homo sapiens. It holds 44 reactions and 79 genes.

1. alpha-tocotrienol to alpha-tocotrienoxyl radical conversion (MAR06423)
   alpha-tocotrienol + monodehydroascorbate ⇌ alpha-tocotrienoxyl radical + ascorbate  (cytosol)
   Evidence: PMID 11160563

2. leukotriene-B4 20-monooxygenase (alpha-tocotrienol) (MAR06427), EC 1.14.14.94
   alpha-tocotrienol + H+ + NADPH + O2 → 13-hydroxy-alpha-tocotrienol + H2O + NADP+  (endoplasmic reticulum)
   Genes: CYP4F2
   Evidence: PMID 11997390, 10191290, 12368403

3. leukotriene-B4 20-monooxygenase (13-hydroxy-alpha-tocotrienol) (MAR06429), EC 1.14.14.94
   13-hydroxy-alpha-tocotrienol + H+ + 2 NADPH + 2 O2 → 13-carboxy-alpha-tocotrienol + 3 H2O + 2 NADP+  (endoplasmic reticulum)
   Genes: CYP4F2
   Evidence: PMID 10191290, 11997390, 12368403, 15753130, 18182499
   Note: Human liver microsomes form 13'-carboxychromanols from 13'-hydroxychromanols with NADPH alone; NAD+ increases the yield (PMID:11997390, PMID:15753130). CYP4F2 oxidises omega-hydroxy fatty acids to dicarboxylic acids (PMID:18182499), but for those substrates an NAD+-dependent alcohol and aldehyde dehydrogenase route (ALDH3A2) predominates; this route has not been shown for tocopherols.

4. 3-hydroxyacyl-CoA dehydrogenase (13-carboxy-alpha-tocotrienol) (MAR06432), EC 1.1.1.35, 1.3.3.6, 2.3.1.176, 2.3.1.16, 3.1.2.2, 4.2.1.17, 5.1.99.4, 6.2.1.-
   13-carboxy-alpha-tocotrienol + ATP + CoA + 2 H2O + NAD+ → 11-carboxy-alpha-tocotrienol + AMP + 2 H+ + NADH + PPi + propanoyl-CoA  (mitochondria)
   Genes: HADHA and HADHB

5. 3-hydroxyacyl-CoA dehydrogenase (11-carboxy-alpha-tocotrienol) (MAR06433), EC 1.1.1.35, 1.3.1.34, 1.3.3.6, 2.3.1.16, 3.1.2.2, 3.1.2.27, 4.2.1.17, 5.1.99.4, 5.3.3.8, 6.2.1.-
   11-carboxy-alpha-tocotrienol + ATP + CoA + FAD + 2 H2O + NAD+ + NADPH → alpha-CDMOenHC + acetyl-CoA + AMP + FADH2 + H+ + NADH + NADP+ + PPi  (mitochondria)
   Genes: ACADL and DECR1 and (ECI1 or ECI2) and ECHS1 and (HADH or HSD17B10)
   Note: The 7'-double bond is a 4-enoyl bond in this round; it is reduced by DECR1 and isomerised by ECI1/ECI2, so the 9'-carboxy acid keeps only the 3' double bond (PMID:12368403); activity of these enzymes on this substrate is inferred. Acyl-CoA synthetase, thioesterase and thiolase steps included in this lumped reaction have no identified enzyme.

6. alpha-CDMOenHC oxidation (MAR06434)
   alpha-CDMOenHC + ATP + CoA + FAD + 2 H2O + NAD+ → 7-carboxy-alpha-tocotrienol + AMP + FADH2 + 2 H+ + NADH + PPi + propanoyl-CoA  (mitochondria)
   Genes: AMACR and ACADL and ECHS1 and (HADH or HSD17B10) and HADHA and HADHB
   Note: Acyl-CoA synthetase and thioesterase steps included in this lumped reaction have no identified enzyme; the thiolase (HADHA and HADHB, the trifunctional protein) is inferred from its activity on 2-methyl-branched 3-oxoacyl-CoAs, which the matrix 3-ketoacyl-CoA thiolase does not cleave.

7. 3-hydroxyacyl-CoA dehydrogenase (7-carboxy-alpha-tocotrienol) (MAR06435), EC 1.1.1.35, 1.3.1.34, 1.3.3.6, 2.3.1.16, 3.1.2.2, 3.1.2.27, 4.2.1.17, 5.1.99.4, 5.3.3.8, 6.2.1.-
   7-carboxy-alpha-tocotrienol + ATP + CoA + FAD + 2 H2O + NAD+ + NADPH → 5-carboxy-alpha-chromanol + acetyl-CoA + AMP + FADH2 + H+ + NADH + NADP+ + PPi  (mitochondria)
   Genes: ACADL and DECR1 and (ECI1 or ECI2) and ECHS1 and (HADH or HSD17B10) and HADHA and HADHB
   Evidence: PMID 12368403
   Note: The 4-methyl-branched dienoyl intermediate is reduced by DECR1 and isomerised by ECI1/ECI2, as the saturated product (CMBHC) detected in HepG2 cells requires (PMID:12368403); activity of these enzymes on this substrate is inferred. Acyl-CoA synthetase and thioesterase steps included in this lumped reaction have no identified enzyme; the thiolase (HADHA and HADHB, the trifunctional protein) is inferred from its activity on 2-methyl-branched 3-oxoacyl-CoAs, which the matrix 3-ketoacyl-CoA thiolase does not cleave.

8. 3-hydroxyacyl-CoA dehydrogenase (5-carboxy-alpha-chromanol) (MAR06436), EC 1.1.1.35, 1.3.3.6, 2.3.1.176, 2.3.1.16, 3.1.2.2, 4.2.1.17, 5.1.99.4, 6.2.1.-
   5-carboxy-alpha-chromanol + ATP + CoA + FAD + 2 H2O + NAD+ → 3-carboxy-alpha-chromanol + AMP + FADH2 + 2 H+ + NADH + PPi + propanoyl-CoA  (mitochondria)
   Genes: AMACR and ACADSB and ECHS1 and (HADH or HSD17B10) and HADHA and HADHB
   Note: Acyl-CoA synthetase and thioesterase steps included in this lumped reaction have no identified enzyme; the thiolase (HADHA and HADHB, the trifunctional protein) is inferred from its activity on 2-methyl-branched 3-oxoacyl-CoAs, which the matrix 3-ketoacyl-CoA thiolase does not cleave.

9. leukotriene-B4 20-monooxygenase (gamma-tocotrienol) (MAR06442), EC 1.14.14.94
   gamma-tocotrienol + H+ + NADPH + O2 → 13-hydroxy-gamma-tocotrienol + H2O + NADP+  (endoplasmic reticulum)
   Genes: CYP4F2
   Evidence: PMID 11997390, 10191290, 12368403

10. leukotriene-B4 20-monooxygenase (13-hydroxy-gamma-tocotrienol) (MAR06444), EC 1.14.14.94
   13-hydroxy-gamma-tocotrienol + H+ + 2 NADPH + 2 O2 → 13-carboxy-gamma-tocotrienol + 3 H2O + 2 NADP+  (endoplasmic reticulum)
   Genes: CYP4F2
   Evidence: PMID 10191290, 11997390, 12368403, 15753130, 18182499
   Note: Human liver microsomes form 13'-carboxychromanols from 13'-hydroxychromanols with NADPH alone; NAD+ increases the yield (PMID:11997390, PMID:15753130). CYP4F2 oxidises omega-hydroxy fatty acids to dicarboxylic acids (PMID:18182499), but for those substrates an NAD+-dependent alcohol and aldehyde dehydrogenase route (ALDH3A2) predominates; this route has not been shown for tocopherols.

11. 13-carboxy-gamma-tocotrienol oxidation (MAR06447)
   13-carboxy-gamma-tocotrienol + ATP + CoA + 2 H2O + NAD+ → 11-carboxy-gamma-tocotrienol + AMP + 2 H+ + NADH + PPi + propanoyl-CoA  (mitochondria)
   Genes: HADHA and HADHB

12. 3-hydroxyacyl-CoA dehydrogenase (11-carboxy-gamma-tocotrienol) (MAR06448), EC 1.1.1.35, 1.3.1.34, 1.3.3.6, 2.3.1.16, 3.1.2.2, 3.1.2.27, 4.2.1.17, 5.1.99.4, 5.3.3.8, 6.2.1.-
   11-carboxy-gamma-tocotrienol + ATP + CoA + FAD + 2 H2O + NAD+ + NADPH → gamma-CDMOenHC + acetyl-CoA + AMP + FADH2 + H+ + NADH + NADP+ + PPi  (mitochondria)
   Genes: ACADL and DECR1 and (ECI1 or ECI2) and ECHS1 and (HADH or HSD17B10)
   Note: The 7'-double bond is a 4-enoyl bond in this round; it is reduced by DECR1 and isomerised by ECI1/ECI2, so the 9'-carboxy acid keeps only the 3' double bond (PMID:12368403); activity of these enzymes on this substrate is inferred. Acyl-CoA synthetase, thioesterase and thiolase steps included in this lumped reaction have no identified enzyme.

13. gamma-CDMOenHC oxidation (MAR06450), EC 1.1.1.35, 1.3.3.6, 2.3.1.176, 2.3.1.16, 3.1.2.2, 4.2.1.17, 5.1.99.4, 6.2.1.-
   gamma-CDMOenHC + ATP + CoA + FAD + 2 H2O + NAD+ → 7-carboxy-gamma-tocotrienol + AMP + FADH2 + 2 H+ + NADH + PPi + propanoyl-CoA  (mitochondria)
   Genes: AMACR and ACADL and ECHS1 and (HADH or HSD17B10) and HADHA and HADHB
   Note: Acyl-CoA synthetase and thioesterase steps included in this lumped reaction have no identified enzyme; the thiolase (HADHA and HADHB, the trifunctional protein) is inferred from its activity on 2-methyl-branched 3-oxoacyl-CoAs, which the matrix 3-ketoacyl-CoA thiolase does not cleave.

14. 3-hydroxyacyl-CoA dehydrogenase (7-carboxy-gamma-tocotrienol) (MAR06451), EC 1.1.1.35, 1.3.1.34, 1.3.3.6, 2.3.1.16, 3.1.2.2, 3.1.2.27, 4.2.1.17, 5.1.99.4, 5.3.3.8, 6.2.1.-
   7-carboxy-gamma-tocotrienol + ATP + CoA + FAD + 2 H2O + NAD+ + NADPH → 5-carboxy-gamma-chromanol + acetyl-CoA + AMP + FADH2 + H+ + NADH + NADP+ + PPi  (mitochondria)
   Genes: ACADL and DECR1 and (ECI1 or ECI2) and ECHS1 and (HADH or HSD17B10) and HADHA and HADHB
   Evidence: PMID 12368403
   Note: The 4-methyl-branched dienoyl intermediate is reduced by DECR1 and isomerised by ECI1/ECI2, as the saturated product (CMBHC) detected in HepG2 cells requires (PMID:12368403); activity of these enzymes on this substrate is inferred. Acyl-CoA synthetase and thioesterase steps included in this lumped reaction have no identified enzyme; the thiolase (HADHA and HADHB, the trifunctional protein) is inferred from its activity on 2-methyl-branched 3-oxoacyl-CoAs, which the matrix 3-ketoacyl-CoA thiolase does not cleave.

15. 3-hydroxyacyl-CoA dehydrogenase (5-carboxy-gamma-chromanol) (MAR06453), EC 1.1.1.35, 1.3.3.6, 2.3.1.176, 2.3.1.16, 3.1.2.2, 4.2.1.17, 5.1.99.4, 6.2.1.-
   5-carboxy-gamma-chromanol + ATP + CoA + FAD + 2 H2O + NAD+ → AMP + FADH2 + gamma-carboxyethyl-hydroxychroman + 2 H+ + NADH + PPi + propanoyl-CoA  (mitochondria)
   Genes: AMACR and ACADSB and ECHS1 and (HADH or HSD17B10) and HADHA and HADHB
   Note: Acyl-CoA synthetase and thioesterase steps included in this lumped reaction have no identified enzyme; the thiolase (HADHA and HADHB, the trifunctional protein) is inferred from its activity on 2-methyl-branched 3-oxoacyl-CoAs, which the matrix 3-ketoacyl-CoA thiolase does not cleave.

16. 5-nitro-gamma-tocopherol to gamma-tocopheroxyl-radical conversion (MAR06459)
   5-nitro-gamma-tocopherol ⇌ gamma-tocopheroxyl-radical + nitrite  (cytosol)
   Evidence: PMID 11890747, 9789014

17. gamma-tocopheroxyl-radical to gamma-tocopherol conversion (MAR06456)
   gamma-tocopheroxyl-radical + H+ ⇌ gamma-tocopherol  (cytosol)
   Evidence: PMID 9789014

18. 5-nitro-gamma-tocopherol hydrolysis (MAR06460)
   5-nitro-gamma-tocopherol + H2O ⇌ gamma-tocopherol + H+ + peroxynitrite  (cytosol)
   Evidence: PMID 11890747

19. 8alpha-hydroxy-gamma-tocopherone to gamma-tocopheroxyl-radical conversion (MAR06457)
   8alpha-hydroxy-gamma-tocopherone ⇌ gamma-tocopheroxyl-radical + hydroxide  (cytosol)
   Evidence: PMID 10385606, 9789014, 11722951

20. gamma-tocopheroxyl radical hydration (8alpha-hydroxy-gamma-tocopherone) (MAR04007)
   gamma-tocopheroxyl-radical + H2O ⇌ 8alpha-hydroxy-gamma-tocopherone + H+  (cytosol)
   Evidence: PMID 10385606, 11722951, 9789014

21. 8alpha-hydroxy-gamma-tocopherone to gamma-tocopheryl-quinone conversion (MAR06458)
   8alpha-hydroxy-gamma-tocopherone ⇌ gamma-tocopheryl-quinone  (cytosol)
   Evidence: PMID 9789014, 11722951

22. nitrosoperoxycarbonate decarboxylation (MAR06461)
   nitrosoperoxycarbonate → CO2 + peroxynitrite  (cytosol)
   Evidence: PMID 9425126

23. leukotriene-B4 20-monooxygenase (gamma-tocopherol) (MAR06465), EC 1.14.14.94
   gamma-tocopherol + H+ + NADPH + O2 → 13-hydroxy-gamma-tocopherol + H2O + NADP+  (endoplasmic reticulum)
   Genes: CYP4F2
   Evidence: PMID 11997390

24. leukotriene-B4 20-monooxygenase (13-hydroxy-gamma-tocopherol) (MAR06467), EC 1.14.14.94
   13-hydroxy-gamma-tocopherol + H+ + 2 NADPH + 2 O2 → 13-carboxy-gamma-tocopherol + 3 H2O + 2 NADP+  (endoplasmic reticulum)
   Genes: CYP4F2
   Evidence: PMID 11997390, 15753130, 18182499
   Note: Human liver microsomes form 13'-carboxychromanols from 13'-hydroxychromanols with NADPH alone; NAD+ increases the yield (PMID:11997390, PMID:15753130). CYP4F2 oxidises omega-hydroxy fatty acids to dicarboxylic acids (PMID:18182499), but for those substrates an NAD+-dependent alcohol and aldehyde dehydrogenase route (ALDH3A2) predominates; this route has not been shown for tocopherols.

25. 13-carboxy-gamma-tocopherol oxidation (MAR06470)
   13-carboxy-gamma-tocopherol + ATP + CoA + FAD + 2 H2O + NAD+ → 11-carboxy-gamma-chromanol + AMP + FADH2 + 2 H+ + NADH + PPi + propanoyl-CoA  (mitochondria)
   Genes: ACADL and HADHA and HADHB
   Note: C12' of 13'-carboxy-tocopherol is a stereocentre; its configuration after CYP4F2 omega-hydroxylation is not known, so whether AMACR is needed in this round is not known.

26. 3-hydroxyacyl-CoA dehydrogenase (11-carboxy-gamma-chromanol) (MAR06471), EC 1.1.1.35, 1.3.3.6, 2.3.1.176, 2.3.1.16, 3.1.2.2, 4.2.1.17, 5.1.99.4, 6.2.1.-
   11-carboxy-gamma-chromanol + ATP + CoA + FAD + 2 H2O + NAD+ → 9-carboxy-gamma-chromanol + acetyl-CoA + AMP + FADH2 + 2 H+ + NADH + PPi  (mitochondria)
   Genes: ACADL and HADHA and HADHB

27. 3-hydroxyacyl-CoA dehydrogenase (9-carboxy-gamma-chromanol) (MAR06472), EC 1.1.1.35, 1.3.3.6, 2.3.1.176, 2.3.1.16, 3.1.2.2, 4.2.1.17, 5.1.99.4, 6.2.1.-
   9-carboxy-gamma-chromanol + ATP + CoA + FAD + 2 H2O + NAD+ → 7-carboxy-gamma-chromanol + AMP + FADH2 + 2 H+ + NADH + PPi + propanoyl-CoA  (mitochondria)
   Genes: AMACR and ACADL and ECHS1 and (HADH or HSD17B10) and HADHA and HADHB
   Note: Acyl-CoA synthetase and thioesterase steps included in this lumped reaction have no identified enzyme; the thiolase (HADHA and HADHB, the trifunctional protein) is inferred from its activity on 2-methyl-branched 3-oxoacyl-CoAs, which the matrix 3-ketoacyl-CoA thiolase does not cleave.

28. 3-hydroxyacyl-CoA dehydrogenase (7-carboxy-gamma-chromanol) (MAR06473), EC 1.1.1.35, 1.3.3.6, 2.3.1.176, 2.3.1.16, 3.1.2.2, 4.2.1.17, 5.1.99.4, 6.2.1.-
   7-carboxy-gamma-chromanol + ATP + CoA + FAD + 2 H2O + NAD+ → 5-carboxy-gamma-chromanol + acetyl-CoA + AMP + FADH2 + 2 H+ + NADH + PPi  (mitochondria)
   Genes: ACADL and ECHS1 and (HADH or HSD17B10) and HADHA and HADHB
   Note: Acyl-CoA synthetase and thioesterase steps included in this lumped reaction have no identified enzyme; the thiolase (HADHA and HADHB, the trifunctional protein) is inferred from its activity on 2-methyl-branched 3-oxoacyl-CoAs, which the matrix 3-ketoacyl-CoA thiolase does not cleave.

29. leukotriene-B4 20-monooxygenase (alpha-tocopherol) (MAR06477), EC 1.14.14.94
   alpha-tocopherol + H+ + NADPH + O2 → 13-hydroxy-alpha-tocopherol + H2O + NADP+  (endoplasmic reticulum)
   Genes: CYP4F2
   Evidence: PMID 11997390

30. leukotriene-B4 20-monooxygenase (13-hydroxy-alpha-tocopherol) (MAR06479), EC 1.14.14.94
   13-hydroxy-alpha-tocopherol + H+ + 2 NADPH + 2 O2 → 13-carboxy-alpha-tocopherol + 3 H2O + 2 NADP+  (endoplasmic reticulum)
   Genes: CYP4F2
   Evidence: PMID 11997390, 15753130, 18182499
   Note: Human liver microsomes form 13'-carboxychromanols from 13'-hydroxychromanols with NADPH alone; NAD+ increases the yield (PMID:11997390, PMID:15753130). CYP4F2 oxidises omega-hydroxy fatty acids to dicarboxylic acids (PMID:18182499), but for those substrates an NAD+-dependent alcohol and aldehyde dehydrogenase route (ALDH3A2) predominates; this route has not been shown for tocopherols.

31. 13-carboxy-alpha-tocopherol oxidation (MAR06482)
   13-carboxy-alpha-tocopherol + ATP + CoA + FAD + 2 H2O + NAD+ → 11-carboxy-alpha-chromanol + AMP + FADH2 + 2 H+ + NADH + PPi + propanoyl-CoA  (mitochondria)
   Genes: ACADL and HADHA and HADHB
   Note: C12' of 13'-carboxy-tocopherol is a stereocentre; its configuration after CYP4F2 omega-hydroxylation is not known, so whether AMACR is needed in this round is not known.

32. 3-hydroxyacyl-CoA dehydrogenase (11-carboxy-alpha-chromanol) (MAR06484), EC 1.1.1.35, 1.3.3.6, 2.3.1.176, 2.3.1.16, 3.1.2.2, 4.2.1.17, 5.1.99.4, 6.2.1.-
   11-carboxy-alpha-chromanol + ATP + CoA + FAD + 2 H2O + NAD+ → 9-carboxy-alpha-chromanol + acetyl-CoA + AMP + FADH2 + 2 H+ + NADH + PPi  (mitochondria)
   Genes: ACADL and HADHA and HADHB

33. 3-hydroxyacyl-CoA dehydrogenase (9-carboxy-alpha-chromanol) (MAR06486), EC 1.1.1.35, 1.3.3.6, 2.3.1.176, 2.3.1.16, 3.1.2.2, 4.2.1.17, 5.1.99.4, 6.2.1.-
   9-carboxy-alpha-chromanol + ATP + CoA + FAD + 2 H2O + NAD+ → 7-carboxy-alpha-chromanol + AMP + FADH2 + 2 H+ + NADH + PPi + propanoyl-CoA  (mitochondria)
   Genes: AMACR and ACADL and ECHS1 and (HADH or HSD17B10) and HADHA and HADHB
   Note: Acyl-CoA synthetase and thioesterase steps included in this lumped reaction have no identified enzyme; the thiolase (HADHA and HADHB, the trifunctional protein) is inferred from its activity on 2-methyl-branched 3-oxoacyl-CoAs, which the matrix 3-ketoacyl-CoA thiolase does not cleave.

34. 7-carboxy-alpha-chromanol oxidation (MAR06488)
   7-carboxy-alpha-chromanol + ATP + CoA + FAD + 2 H2O + NAD+ → 5-carboxy-alpha-chromanol + acetyl-CoA + AMP + FADH2 + 2 H+ + NADH + PPi  (mitochondria)
   Genes: ACADL and ECHS1 and (HADH or HSD17B10) and HADHA and HADHB
   Note: Acyl-CoA synthetase and thioesterase steps included in this lumped reaction have no identified enzyme; the thiolase (HADHA and HADHB, the trifunctional protein) is inferred from its activity on 2-methyl-branched 3-oxoacyl-CoAs, which the matrix 3-ketoacyl-CoA thiolase does not cleave.

35. 8alpha-hydroxytocopherone to alpha-tocopheryl quinone conversion (MAR06501)
   8alpha-hydroxytocopherone ⇌ alpha-tocopheryl quinone  (cytosol)
   Evidence: PMID 10385606

36. NADH:ubiquinone oxidoreductase (alpha-tocopheryl quinone) (MAR06500), EC 7.1.1.2
   alpha-tocopheryl quinone [cytosol] + 5 H+ [mitochondria] + NADH [mitochondria] → alpha-tocopheryl hydroquinone [cytosol] + 4 H+ [inner mitochondria] + NAD+ [mitochondria]
   Genes: NDUFAB1 and NDUFS1 and NDUFB4 and NDUFB2 and NDUFB7 and NDUFC1 and NDUFS8 and NDUFS7 and NDUFB3 and NDUFA8 and NDUFA1 and NDUFA5 and NDUFA10 and NDUFA2 and NDUFB5 and NDUFA9 and NDUFB10 and NDUFS6 and NDUFB11 and NDUFB9 and NDUFC2 and NDUFS2 and NDUFV3 and NDUFS4 and NDUFB6 and NDUFB8 and NDUFV1 and NDUFS5 and NDUFA3 and NDUFA11 and NDUFV2 and NDUFB1 and NDUFA12 and NDUFA6 and NDUFA13 and MT-ND6 and MT-ND2 and MT-ND5 and MT-ND3 and MT-ND4 and MT-ND1 and MT-ND4L and NDUFS3 and NDUFA7
   Evidence: PMID 16569397

37. alpha-tocopheryl hydroquinone oxidation by ubiquinone (MAR20221)
   alpha-tocopheryl hydroquinone + ubiquinone → alpha-tocopheryl quinone + ubiquinol  (cytosol)
   Note: Non-enzymatic: alpha-tocopheryl hydroquinone reduces ubiquinone-10 in lipoproteins (PMID:9223282). It is the consumer of the hydroquinone made by MAR03047, MAR06500, MAR20189 and MAR20190.

38. alpha-tocopheryl quinone reduction (MAR03047), EC 1.6.5.2, 1.1.1.184
   alpha-tocopheryl quinone + H+ + NADPH → alpha-tocopheryl hydroquinone + NADP+  (cytosol)
   Genes: CBR1 or NQO1
   Evidence: PMID 7005231, 16569397

39. unspecific monooxygenase (7,8-Epoxy-8Alpha-Hydroperoxytocopherone) (MAR03049), EC 1.14.14.1
   H2O + 7,8-Epoxy-8Alpha-Hydroperoxytocopherone ⇌ H2O2 + 5,6-Epoxy-Alpha-Tocopheryl Quinone  (cytosol)
   Evidence: PMID 10385606

40. 4Alpha,5-Epoxy-8Alpha-Hydroperoxytocopherone hydrolysis (MAR03050)
   H2O + 4Alpha,5-Epoxy-8Alpha-Hydroperoxytocopherone ⇌ H2O2 + 2,3-Epoxy-Alpha-Tocopheryl Quinone  (cytosol)
   Evidence: PMID 10385606

41. glucuronosyltransferase (gamma-carboxyethyl-hydroxychroman) (MAR06490), EC 2.4.1.17
   gamma-carboxyethyl-hydroxychroman + UDP-glucuronate → gamma-CEHC-glucuronide + UDP  (cytosol)
   Genes: UGT2B10 or UGT2A3 or UGT2B28 or UGT3A1 or UGT2B4 or UGT1A6 or UGT3A2 or UGT2B7 or UGT2A1 or UGT2B15 or UGT2B17 or UGT2B11 or UGT1A5 or UGT1A9 or UGT1A1 or UGT1A8 or UGT1A10 or UGT1A3 or UGT1A7 or UGT1A4
   Evidence: PMID 10191290

42. klotho (gamma-CEHC-glucuronide) (MAR06492), EC 3.2.1.31
   gamma-CEHC-glucuronide + H2O ⇌ gamma-carboxyethyl-hydroxychroman + glucuronate + H+  (cytosol)
   Genes: KL
   Evidence: PMID 10191290

43. glucuronosyltransferase (3-carboxy-alpha-chromanol) (MAR06495), EC 2.4.1.17
   3-carboxy-alpha-chromanol + UDP-glucuronate → alpha-CEHC-glucuronide + UDP  (cytosol)
   Genes: UGT2B10 or UGT2A3 or UGT2B28 or UGT3A1 or UGT2B4 or UGT1A6 or UGT3A2 or UGT2B7 or UGT2A1 or UGT2B15 or UGT2B17 or UGT2B11 or UGT1A5 or UGT1A9 or UGT1A1 or UGT1A8 or UGT1A10 or UGT1A3 or UGT1A7 or UGT1A4
   Evidence: PMID 10191290

44. klotho (alpha-CEHC-glucuronide) (MAR06496), EC 3.2.1.31
   alpha-CEHC-glucuronide + H2O → 3-carboxy-alpha-chromanol + glucuronate + H+  (cytosol)
   Genes: KL
   Evidence: PMID 10191290, 11818531, 11087858, 10690708

Genes: CYP4F2, HADHA, HADHB, ACADL, DECR1, ECI1, ECI2, ECHS1, HADH, HSD17B10, AMACR, ACADSB, NDUFAB1, NDUFS1, NDUFB4, NDUFB2, NDUFB7, NDUFC1, NDUFS8, NDUFS7, NDUFB3, NDUFA8, NDUFA1, NDUFA5, NDUFA10, NDUFA2, NDUFB5, NDUFA9, NDUFB10, NDUFS6, NDUFB11, NDUFB9, NDUFC2, NDUFS2, NDUFV3, NDUFS4, NDUFB6, NDUFB8, NDUFV1, NDUFS5, NDUFA3, NDUFA11, NDUFV2, NDUFB1, NDUFA12, NDUFA6, NDUFA13, MT-ND6, MT-ND2, MT-ND5, MT-ND3, MT-ND4, MT-ND1, MT-ND4L, NDUFS3, NDUFA7, UGT2B10, UGT2A3, UGT2B28, UGT3A1, UGT2B4, UGT1A6, UGT3A2, UGT2B7, UGT2A1, UGT2B15, UGT2B17, UGT2B11, UGT1A5, UGT1A9, UGT1A1, UGT1A8, UGT1A10, UGT1A3, UGT1A7, UGT1A4, KL, CBR1, NQO1